A human disease entry

Pathogens
* O'nyong-nyong virus

This disease is O'nyong-nyong fever.
KEGG disease H01545
Category: Viral infectious disease

O'nyong-nyong fever is an infectious disease caused by O'nyong-nyong virus (ONNV), an alphavirus in the Togaviridae family of +ssRNA viruses, and transmitted by Anopheles mosquitoes. ONNV was first isolated in 1959 in Uganda.

Parent group
* Mosquito-borne viral fever
* Arthropod-borne viral fever

Classification
* Human diseases in ICD-11 classification > 01 Certain infectious or parasitic diseases > Certain arthropod-borne viral fevers > 1D42  O'nyong-nyong fever
* Genome-based classification of infectious diseases > Viral infections > Infections caused by +ssRNA viruses

Cross-references
* ICD-11: 1D42
* ICD-10: A92.1
* MeSH: D018354

References
* Vanlandingham DL et al. Determinants of vector specificity of o'nyong nyong and chikungunya viruses in Anopheles and Aedes mosquitoes. Am J Trop Med Hyg 74:663-9 (2006) doi:10.4269/ajtmh.2006.74.663
* Suhrbier A et al. Arthritogenic alphaviruses--an overview. Nat Rev Rheumatol 8:420-9 (2012) doi:10.1038/nrrheum.2012.64
